# AMPA
KEGG compound C13672
Also called: alpha-Amino-3-hydroxy-5-methyl-4-isoxazolepropionic acid

## Properties
* Formula: C7H10N2O4
* Exact mass: 186.0641
* Mol weight: 186.1653

## Cross-references
* CAS: 77521-29-0
* PubChem: 586264
* ChEBI: 34018
* NIKKAJI: J227.568F
